Drug: Temocillin disodium salt
KEGG drug D08567
Also called: Negaban (TN)

Properties
* Formula: C16H16N2O7S2. 2Na
* Exact mass: 458.0194
* Mol weight: 458.42

Efficacy
* Antibacterial, Cell wall biosynthesis inhibitor

Targets
* penicillin binding protein

Pathways of the targets
* Peptidoglycan biosynthesis (ko00550)

Interactions
* Drug interaction

Class
* Antibacterial
* DG01710  beta-Lactam antibiotic
* DG01713  Penicillin skeleton group
* DG01480  Penicillin
* DG01780  Extended spectrum penicillin

Classification
* Anatomical Therapeutic Chemical (ATC) classification > J ANTIINFECTIVES FOR SYSTEMIC USE > J01 ANTIBACTERIALS FOR SYSTEMIC USE > J01C BETA-LACTAM ANTIBACTERIALS, PENICILLINS > J01CA Penicillins with extended spectrum > J01CA17 Temocillin
* Drug groups > Antibacterial > DG01710  beta-Lactam antibiotic > DG01713  Penicillin skeleton group > DG01480  Penicillin > DG00531  Temocillin
* Drug groups > Antibacterial > DG01780  Extended spectrum penicillin > DG00531  Temocillin
* Antimicrobials > Antibacterials > Cell wall biosynthesis inhibitor, beta-lactam > Extended spectrum penicillin

Comment
* ATC code: J01CA17
* Chemical structure group: DG00531

Cross-references
* CAS: 61545-06-0
* PubChem: 96025251
* LigandBox: D08567
* NIKKAJI: J21.368C
